MNXR187956: reaction in the MetaNetX namespace

Reaction: (11Z,14Z)-eicosadienoyl-CoA (MNXM1371294) + RH (MNXM730255) = an (11Z,14Z)-icosadienoyl-containing glycerolipid (MNXM146659) + CoA (MNXM727276)
Not balanced or not checked.
Compounds:
- (11Z,14Z)-eicosadienoyl-CoA (MNXM1371294; chebi:76410), C41H66N7O17P3S, charge -4, SMILES CCCCC/C=C\C/C=C\CCCCCCCCCC(=O)SCCNC(=O)CCNC(=O)[C@H](O)C(C)(C)COP(=O)([O-])OP(=O)([O-])OC[C@H]1O[C@@H](N2C=NC3=C2N=CN=C3N)[C@H](O)[C@@H]1OP(=O)([O-])[O-]
- RH (MNXM730255; seedM:cpd11855), *, charge 0, SMILES [*]
- an (11Z,14Z)-icosadienoyl-containing glycerolipid (MNXM146659; chebi:88252), C20H35O*, charge 0, SMILES [*]C(=O)CCCCCCCCC/C=C\C/C=C\CCCCC
- CoA (MNXM727276; chebi:57287), C21H32N7O16P3S, charge -4, SMILES CC(C)(COP(=O)([O-])OP(=O)([O-])OC[C@H]1O[C@@H](N2C=NC3=C2N=CN=C3N)[C@H](O)[C@@H]1OP(=O)([O-])[O-])[C@@H](O)C(=O)NCCC(=O)NCCS

The same reaction in each source database:
- ModelSEED rxn48367: RH + (11Z,14Z)-Icosadienoyl-CoA = CoA + a [glycerolipid]-(11Z,14Z)-icosa-11,14-dienoate
